Target: GSK3B
Organism: Homo sapiens
Identifier: P49841
Protein name: Glycogen synthase kinase-3 beta

Regulation collected from pathway and interaction resources:
1. RPS6KB2 (Ribosomal protein S6 kinase beta-2) acts on GSK3B [ACSN, PhosphoSite, REACH, iPTMnet; PMID 17052453, 19575820, 20647036, 20932932, 11495916, 11579131, 11809746, 11877389, 12054501, 12167628, 12200436, 12228224, 12522140, 12642872, 12764143, 12871932, 12900420, 12917346, 14561750, 14745448, 14990992, 15033922, 15132987, 15208673, 15448698, 15467740, 15561713, 15684397, 15735754, 15799972, 15867245, 15878878, 16115820, 16275989, 16280363, 16339142, 16397900, 16407243, 16483932, 16484495, 16546978, 16651424, 16806104, 16914735, 16959574, 16971387, 16987962, 17008323, 17108142, 17167773, 17272808, 17470458, 17495324, 17724478, 17908691, 17951252, 18167338, 18199533, 18201972, 18322105, 18339873, 18577697, 18593907, 18718903, 18757413, 18794113, 19004823, 19060929, 19064993, 19116273, 19179806, 19254569, 19672862, 19878439, 20053726, 20090934, 20101232, 20190034, 20224723, 20513427, 20637111, 21145761, 21217772, 21229324, 21237163, 21296133, 21308747, 21343617, 21402888, 21474066, 21532623, 21914810, 21954288, 21996745, 22278060, 22539723, 23851495, 24705253, 25340789, 25619831, 25714029, 25825522, 25860027, 25896507, 26088133, 26556864, 26569399, 26595527, 26655089, 26674355, 26711256, 26812016, 26908451, 27270400, 27494834, 27525972, 27609071, 27852702, 28500272, 28574827, 28739902, 29137318, 30154149, 30226812, 32382110, 32703900, 33184107, 33388549, 33661942, 34101073, 34232536, 34237099, 34287648, 34326276, 34433641, 34484860, 34639123, 34749529, 34854271, 34966427, 7980435, 8985174, 9722592, 33869186]
2. AKT1 (RAC-alpha serine/threonine-protein kinase) inhibits (majority of sources) or activates GSK3B [ACSN, BioGRID, Cui2007, DIP, HINT, HPRD, HPRD-phos, InnateDB, IntAct, KEGG-MEDICUS, Macrophage, NCI-PID, NetPath, PhosphoPoint, PhosphoSite, REACH, RLIMS-P, Reactome, SIGNOR, SPIKE, Sparser, Wang, dbPTM, iPTMnet, phosphoELM; PMID 10385618, 10722653, 10949026, 11715018, 11756412, 11882383, 11923280, 12040186, 12459251, 15169778, 15808505, 16697215, 17052453, 17680028, 18218901, 18372248, 18570873, 18636226, 20028971, 20138985, 20214616, 20398329, 20832730, 21303971, 21506126, 22094462, 7945242, 8524413, 9065430, 9812896, 16009706, 16123141, 17428466, 18505846, 14645548, 14701753, 15470047, 15688030, 16282323, 18456494, 19713527, 19995607, 20481595, 20682768, 20856200, 20971641, 21392984, 22337773, 22569334, 23010592, 23824745, 27563096, 30078705, 12054501, 18669648, 18691976, 11035810, 17693255, 35512704, 12147701, 16039586, 16543730, 11254732, 12052830, 11278246, 16914735, 10729337, 12900420, 15026145, 15207235, 20510932, 20858269, 21559429, 22249463, 22710759, 23552696, 24950409, 25210120, 28614631, 28924223, 30013652, 32426333, 9373175, 9582355, 15829723, 17145710, 17623045, 18387957, 18216173, 18988627, 23180781, 23331499, 17192257, 19369195, 8250835]
3. AXIN1 (Axin-1) activates or inhibits GSK3B [BioGRID, CancerCellMap, ELM, HINT, HPRD, IntAct, KEGG, Lit-BM-17, Macrophage, NetPath, SPIKE; PMID 17318175, 17601533, 22270359, 10228155, 10535959, 9501208, 12554650, 20043192, 10481074, 17318191, 19131971, 19202075, 19303846, 19759537, 21242974, 22682247, 22773187, 22998443, 23214499, 23892894, 24642411, 24976009, 26496610, 28546513, 29568061, 32707033, 35271311, 36812145, 9734785, 10488109, 10581160, 9482734, 11738041, 21988832, 25241761, 12511557, 12584189, 16199882, 16293724, 16890161, 18593713, 18632848, 20128690, 21502811, 22509369, 22613765, 23455922, 23602568, 23959799, 24451375, 26912724, 9554852, 10428961, 11278246, 14734535, 16568235, 9601641]
4. GSK3B (Glycogen synthase kinase-3 beta) activates GSK3B [CancerCellMap, HINT, HPRD, InnateDB, NetPath, SIGNOR, iPTMnet; PMID 12794074, 11427888, 11440715, 11738041, 11835406, 12928438, 14529625, 14993667, 19035373, 19115845, 19200745, 19303846, 19827834, 20138514, 20821241, 21295469, 21446733, 21764580, 21985244, 22310227, 22489897, 24900653, 25845281, 25860027, 26751161, 27128528, 27355874, 29057057, 29515000, 29873877, 30548443, 31246463, 31843895, 32380735, 34959172, 35409221, 36669575, 36913879, 36950863, 37235865, 12554650, 10228155, 11278246, 15073180, 8638126, 9501208, 14570592, 20331603]
5. CTNNB1 (Catenin beta-1) acts on GSK3B [CancerCellMap, HINT, HPRD, InnateDB, IntAct, KEGG, Lit-BM-17, NetPath, REACH, SPIKE, Wang; PMID 11955436, 8638126, 9233789, 9501208, 10074433, 10330181, 16039586, 16365045, 17318191, 18687691, 19061640, 19107203, 19303846, 21743491, 22699938, 24451375, 25897075, 27601169, 34352208, 11818547, 12000790, 12051714, 12114015, 11154277, 11533658, 18952601, 25241761, 10228155, 11251183, 11835406, 19576224, 23602568, 27902311, 26219398, 27821172, 29658569, 34017191]
6. AKT2 (RAC-beta serine/threonine-protein kinase) inhibits GSK3B [ACSN, HINT, HPRD, InnateDB, KEGG-MEDICUS, NCI-PID, PhosphoPoint, Reactome, SIGNOR, SPIKE, Sparser, Wang, iPTMnet; PMID 11882383, 12040186, 17680028, 18218901, 20028971, 20214616, 20398329, 21303971, 21506126, 22094462, 9065430, 12434148, 17275837, 17451234, 19179070, 20151677, 23552696, 26051358, 9712142, 16293724, 17145710]
7. ILK (Scaffold protein ILK) inhibits GSK3B [BEL-Large-Corpus, HPRD, NCI-PID, NetPath, REACH, RLIMS-P, SIGNOR, SPIKE, Sparser, Wang; PMID 16936772, 9736715, 16799642, 12629168, 12960424, 14990992, 15207235, 17107957, 17182785, 17485554, 17490631, 20163538, 20827300, 21035499, 26547035, 27683053, 33916175, 16189514]
8. AKT3 (RAC-gamma serine/threonine-protein kinase) inhibits (majority of sources) or activates GSK3B [ACSN, HINT, KEGG, KEGG-MEDICUS, Reactome, SIGNOR, TCRcuration, Wang, iPTMnet; PMID 11882383, 12040186, 17680028, 18218901, 20028971, 20214616, 20398329, 21303971, 21506126, 22094462, 9065430, 15678105, 27563096, 23552696, 12851486, 15023346, 23109003]
9. FRAT1 (Proto-oncogene FRAT1) inhibits (majority of sources) or activates GSK3B [Cui2007, HINT, HPRD, IntAct, KEGG, Lit-BM-17, NetPath, SIGNOR, SPIKE, SignaLink3, Wang; PMID 11738041, 21764580, 22310227, 26496610, 29057057, 29568061, 12095675, 23455922, 23602568, 10428961, 9635432, 16982607, 18498136, 23331499]
10. RPS6KA1 (Ribosomal protein S6 kinase alpha-1) activates (majority of sources) or inhibits GSK3B [HPRD, PhosphoPoint, PhosphoSite, REACH, SIGNOR, SignaLink3, Sparser, iPTMnet, phosphoELM; PMID 11035810, 12054501, 12147701, 16039586, 16543730, 8524413, 11584304, 19346560, 22615844, 24931005, 29706866, 7980435, 11583116, 23331499]
11. RPS6KB1 (Ribosomal protein S6 kinase beta-1) activates (majority of sources) or inhibits GSK3B [ACSN, Cui2007, HPRD, PhosphoSite, REACH, Sparser, Wang, iPTMnet, phosphoELM; PMID 11108711, 12713446, 15905173, 16286006, 17052453, 17053147, 18423201, 19339977, 19720745, 20647036, 20832730, 21233202, 25313141, 28926938]
12. PRKACA (cAMP-dependent protein kinase catalytic subunit alpha) inhibits (majority of sources) or activates GSK3B [HINT, HPRD, HPRD-phos, IntAct, KEGG, PhosphoPoint, PhosphoSite, SIGNOR, Wang, iPTMnet, phosphoELM; PMID 11035810, 29568061, 12054501, 18669648, 18691976, 12147701, 15845746, 16039586, 16522636, 16543730, 8524413, 19836308]
13. AXIN2 (Axin-2) activates GSK3B [ACSN, HINT, HPRD, IntAct, NetPath, SIGNOR, Wang; PMID 15611123, 22322943, 22745173, 29568061, 30824926, 32707033, 33961781, 10966653, 9566905, 9554852, 10911903]
14. MAP2K1 (Dual specificity mitogen-activated protein kinase kinase 1) activates GSK3B [HPRD, PhosphoNetworks, PhosphoSite, SIGNOR, iPTMnet, phosphoELM; PMID 15020233, 16964243, 17081983, 17192257, 8382613, 14617795, 17188038, 18547980, 21105670, 30711629, 35019937]
15. SGK3 (Serine/threonine-protein kinase Sgk3) inhibits GSK3B [HINT, HPRD, HPRD-phos, Lit-BM-17, PhosphoPoint, PhosphoSite, REACH, RLIMS-P, SIGNOR, SPIKE, Sparser, iPTMnet, phosphoELM; PMID 12054501, 18669648, 18691976, 16543730, 11035810, 12147701, 16039586, 8524413, 21988832, 27602769, 16189514]
16. RPS6KA3 (Ribosomal protein S6 kinase alpha-3) acts on GSK3B [HPRD, PhosphoPoint, PhosphoSite, REACH, RLIMS-P, Sparser, iPTMnet, phosphoELM; PMID 11035810, 12054501, 12147701, 16039586, 16543730, 8524413, 24055036, 26253302, 26473154]
17. GSKIP (GSK3B-interacting protein) acts on GSK3B [HINT, IntAct, REACH, SPIKE, Sparser; PMID 17353931, 29568061, 32707033, 33961781, 35271311, 25920809, 26582204, 17145710]
18. PPP2CA (Serine/threonine-protein phosphatase 2A catalytic subunit alpha isoform) acts on GSK3B [ACSN, BioGRID, Wang; PMID 10026142, 10995457, 16680151, 18042541, 18559511, 19131971, 25128526, 26484916]
19. DAB1 (Disabled homolog 1) inhibits GSK3B [ACSN; PMID 15518237, 17318175, 19561074, 19581931, 20460648, 21304492, 21498506]
20. DAB2 (Disabled homolog 2) inhibits GSK3B [ACSN; PMID 15518237, 17318175, 19561074, 19581931, 20460648, 21304492, 21498506]
21. MYC (Myc proto-oncogene protein) acts on GSK3B [ELM, HINT, HPRD, Sparser; PMID 14563837, 19131971, 20713710, 11877389, 16247449, 8247524, 30134175]
22. PPP2R2B (Serine/threonine-protein phosphatase 2A 55 kDa regulatory subunit B beta isoform) acts on GSK3B [ACSN, SIGNOR; PMID 10026142, 10995457, 16680151, 18042541, 18559511, 19131971, 20080667]
23. PTK2B (Protein-tyrosine kinase 2-beta) activates GSK3B [NCI-PID, REACH, Sparser, Wang; PMID 10601262, 16452634, 24931005, 26274564, 31877772, 32693109, 33388549]
24. APP (Amyloid-beta precursor protein) activates GSK3B [HPRD, REACH, SIGNOR, Sparser, Wang; PMID 10936190, 15178331, 8764598, 24188406, 26342176, 29215943]
25. PPP2R5A (Serine/threonine-protein phosphatase 2A 56 kDa regulatory subunit alpha isoform) activates GSK3B [ACSN, Wang; PMID 10026142, 10995457, 16680151, 18042541, 18559511, 19131971]
26. PPP2R5D (Serine/threonine-protein phosphatase 2A 56 kDa regulatory subunit delta isoform) activates GSK3B [ACSN, Wang; PMID 10026142, 10995457, 16680151, 18042541, 18559511, 19131971]
27. PTK2 (Focal adhesion kinase 1) activates GSK3B [HPRD, REACH, SIGNOR, SPIKE, Sparser; PMID 11809746, 26274564, 29610281, 32693109, 25472995, 16189514]
28. RPS6KA2 (Ribosomal protein S6 kinase alpha-2) acts on GSK3B [HPRD, PhosphoPoint, PhosphoSite, phosphoELM; PMID 11035810, 12054501, 12147701, 16039586, 16543730, 8524413]
29. AKAP11 (A-kinase anchor protein 11) inhibits GSK3B [HINT, HPRD, Lit-BM-17, SIGNOR; PMID 12147701, 32707033, 35271311, 23602568, 26088133]
30. AURKA (Aurora kinase A) inhibits GSK3B [HPRD, PhosphoSite, REACH, RLIMS-P, SIGNOR, Sparser, iPTMnet, phosphoELM; PMID 19060929, 21885865, 25115395, 26782714, 28764929]
31. LRP6 (Low-density lipoprotein receptor-related protein 6) inhibits GSK3B [HINT, HPRD, IntAct, Lit-BM-17, REACH, SPIKE; PMID 16365045, 16890161, 19107203, 24642411, 21606194]
32. FRAT2 (GSK-3-binding protein FRAT2) inhibits GSK3B [HPRD, InnateDB, NetPath, SIGNOR, SPIKE, Wang; PMID 11738041, 15522877, 15073180, 11237732]
33. MAPK14 (Mitogen-activated protein kinase 14) inhibits GSK3B [PhosphoSite, SIGNOR, iPTMnet; PMID 21303975, 26822034, 17726008, 18451303]
34. PRKCB (Protein kinase C beta type) acts on GSK3B [HPRD, NetworKIN, PhosphoPoint, PhosphoSite, SPIKE, Sparser, iPTMnet, phosphoELM; PMID 1324914, 17570479, 24810255, 16189514]
35. PSEN1 (Presenilin-1) activates GSK3B [BioGRID, HINT, HPRD, KEGG, SPIKE; PMID 10997338, 16814287, 17360711, 11104755]
36. SGK1 (Serine/threonine-protein kinase Sgk1) acts on GSK3B [HPRD, PhosphoPoint, PhosphoSite, Sparser, phosphoELM; PMID 16543730, 12054501, 30926881, 33052244]
37. SRC (Proto-oncogene tyrosine-protein kinase Src) acts on GSK3B [PhosphoSite, REACH, Sparser; PMID 22511750, 26433160, 32046944, 33388549]
38. STK11 (Serine/threonine-protein kinase STK11) activates GSK3B [REACH, SignaLink3, Sparser, iPTMnet; PMID 20592207, 25069613, 12973359, 23331499]
39. TSC2 (Tuberin) acts on GSK3B [BioGRID, HPRD, InnateDB, REACH; PMID 16959574, 12511557, 15972957, 17052453]
40. YWHAZ (14-3-3 protein zeta/delta) acts on GSK3B [HINT, InnateDB, REACH; PMID 12551948, 15073173, 17317006, 25138042]
41. AKT1 inhibits GSK3B [TCRcuration; PMID 12851486, 15023346, 23109003]
42. CCND1 (G1/S-specific cyclin-D1) acts on GSK3B [HPRD, Sparser; PMID 10910956, 9832503, 29054680]
43. CDK5 (Cyclin-dependent kinase 5) activates GSK3B [HPRD, KEGG, REACH, Sparser; PMID 15652488, 21457712, 33343298]
44. CSNK1D (Casein kinase I isoform delta) activates GSK3B [ACSN, SignaLink3; PMID 21316585, 11818547, 23331499]
45. DVL1 (Segment polarity protein dishevelled homolog DVL-1) inhibits GSK3B [KEGG, NetPath, SIGNOR, Wang; PMID 10428961, 16914735, 20837657]
46. GSK3A (Glycogen synthase kinase-3 alpha) activates GSK3B [HINT, REACH, Wang; PMID 33961781, 35271311, 21629738]
47. MAPK1 (Mitogen-activated protein kinase 1) inhibits GSK3B [PhosphoNetworks, PhosphoSite, SIGNOR, iPTMnet, phosphoELM; PMID 16039586, 18451303, 28646232]
48. PRKCZ (Protein kinase C zeta type) inhibits GSK3B [HPRD, PhosphoPoint, PhosphoSite, RLIMS-P, SIGNOR, Wang, iPTMnet; PMID 11481324, 14657655, 18353303]
49. CAMK4 (Calcium/calmodulin-dependent protein kinase type IV) inhibits GSK3B [SIGNOR, Sparser; PMID 25070845, 32531122]
50. CSNK1A1 (Casein kinase I isoform alpha) activates GSK3B [SIGNOR, Wang; PMID 19293931, 22083140]
51. EPM2A (Laforin) acts on GSK3B [DEPOD, Lit-BM-17, SIGNOR; PMID 16959610, 16115820]
52. EPM2A (Laforin, isoform 9) acts on GSK3B [DEPOD, Lit-BM-17, SIGNOR; PMID 16959610, 16115820]
53. MAPK3 (Mitogen-activated protein kinase 3) inhibits GSK3B [PhosphoNetworks, PhosphoSite, SIGNOR, iPTMnet, phosphoELM; PMID 16039586, 28646232]
54. PRKCA (Protein kinase C alpha type) inhibits GSK3B [HPRD, PhosphoSite, SIGNOR, Sparser, iPTMnet, phosphoELM; PMID 19836308, 28523947]
55. PTPN1 (Tyrosine-protein phosphatase non-receptor type 1) acts on GSK3B [DEPOD, DOMINO, HPRD, SPIKE; PMID 7514173, 16189514]
56. WNT3A (Protein Wnt-3a) acts on GSK3B [REACH, Sparser, Wang; PMID 16914735, 23273980]
57. ALK (ALK tyrosine kinase receptor) acts on GSK3B [RLIMS-P, Sparser, iPTMnet; PMID 22179823]
58. AMER1 (APC membrane recruitment protein 1) activates GSK3B [SIGNOR; PMID 21304492]
59. APC+AXIN1+AXIN2+CSNK1A1+CTNNB1+GSK3A+GSK3B complex activates GSK3B [SPIKE; PMID 16568235]
60. CAPN1 (Calpain-1 catalytic subunit) activates GSK3B [SIGNOR; PMID 25969760]
61. CAPN2 (Calpain-2 catalytic subunit) activates GSK3B [SIGNOR; PMID 25969760]
62. CAPN3 (Calpain-3) activates GSK3B [SIGNOR; PMID 25969760]
63. CDC42 (Cell division control protein 42 homolog) inhibits GSK3B [SIGNOR; PMID 14657655]
64. DAB2IP (Disabled homolog 2-interacting protein) activates GSK3B [SIGNOR; PMID 20080667]
65. DVL2 (Segment polarity protein dishevelled homolog DVL-2) inhibits GSK3B [REACH, Wang; PMID 27432651]
66. GNAQ (Guanine nucleotide-binding protein G(q) subunit alpha) inhibits GSK3B [SPIKE; PMID 20399743]
67. LRP5 (Low-density lipoprotein receptor-related protein 5) inhibits GSK3B [SPIKE; PMID 21606194]
68. MAP4K5 (Mitogen-activated protein kinase kinase kinase kinase 5) inhibits GSK3B [HPRD, PhosphoSite, SIGNOR, iPTMnet, phosphoELM; PMID 16914735]
69. MARK2 (Serine/threonine-protein kinase MARK2) acts on GSK3B [HPRD, PhosphoPoint; PMID 16257959]
70. MET (Hepatocyte growth factor receptor) activates GSK3B [PhosphoSite, SIGNOR, Sparser; PMID 30711629]
71. PASK (PAS domain-containing serine/threonine-protein kinase) inhibits GSK3B [SIGNOR; PMID 23853095]
72. PIK3CB (Phosphatidylinositol 4,5-bisphosphate 3-kinase catalytic subunit beta isoform) inhibits GSK3B [REACH, SIGNOR, Sparser; PMID 23504389]
73. PPP2CA+PPP2R1A+PPP2R2B complex activates GSK3B [SIGNOR; PMID 20080667]
74. PPP3CA (Protein phosphatase 3 catalytic subunit alpha) activates GSK3B [DEPOD, KEGG; PMID 19659461]
75. PPP3CB (Serine/threonine-protein phosphatase 2B catalytic subunit beta isoform) acts on GSK3B [DEPOD; PMID 19659461]
76. PPP3CC (Serine/threonine-protein phosphatase 2B catalytic subunit gamma isoform) acts on GSK3B [DEPOD; PMID 19659461]
77. PRKCE (Protein kinase C epsilon type) inhibits GSK3B [SIGNOR; PMID 21660969]
78. PRKCH (Protein kinase C eta type) inhibits GSK3B [HPRD, PhosphoSite, SIGNOR, iPTMnet, phosphoELM; PMID 19836308]
79. PRKCH (PRKCH upstream open reading frame 2) inhibits GSK3B [HPRD, PhosphoSite, SIGNOR, iPTMnet, phosphoELM; PMID 19836308]
80. PRNP (Major prion protein) activates GSK3B [KEGG, REACH; PMID 24810941]
81. PRNP (Alternative prion protein) activates GSK3B [KEGG, REACH; PMID 24810941]
82. RPS6KA6 (Ribosomal protein S6 kinase alpha-6) inhibits GSK3B [HPRD, PhosphoSite, SIGNOR, phosphoELM; PMID 32396532]
83. SGK2 (Serine/threonine-protein kinase Sgk2) acts on GSK3B [HPRD, PhosphoPoint, PhosphoSite, phosphoELM; PMID 12054501]
84. SUFU (Suppressor of fused homolog) activates GSK3B [SPIKE; PMID 19622347]
85. TARDBP (TAR DNA-binding protein 43) inhibits GSK3B [SIGNOR; PMID 33163270]
86. TSC1+TSC2 complex inhibits GSK3B [SPIKE; PMID 15972957]
87. Signalling regulators without a cited paper, each activates GSK3B: CCN1, GSS [KEGG]; CSNK1G1, PRKACB, PRKACG [Wang]; PRKX [HPRD, PhosphoSite, Wang, phosphoELM]
88. Signalling regulators without a cited paper, each inhibits GSK3B: DVL1P1 [KEGG]; DVL3, IGF2 [Wang]
89. Signalling regulators without a cited paper, each acts on GSK3B: PRKCD [HPRD, PhosphoPoint, PhosphoSite, iPTMnet, phosphoELM]; PRKCG [HPRD, PhosphoSite, iPTMnet, phosphoELM]; PRKD3, PRKG2 [iPTMnet]; PRKY, RPS6KA4, RPS6KA5, RSKR [HPRD, PhosphoSite, phosphoELM]
90. AR (Androgen receptor) induces transcription of GSK3B [ExTRI, HTRIdb; PMID 18687691, 20127713, 20610535]
91. CDX2 (Homeobox protein CDX-2) induces transcription of GSK3B [ExTRI, NTNU.Curated, TRRUST, DoRothEA confidence D; PMID 23393221, 24501326]
92. CEBPB (CCAAT/enhancer-binding protein beta) represses transcription of GSK3B [ExTRI, GEREDB, NTNU.Curated; PMID 19398579]
93. CREB1 (Cyclic AMP-responsive element-binding protein 1) induces transcription of GSK3B [ARACNe-GTEx, TRRUST, DoRothEA confidence D; PMID 11579131]
94. FOXP3 (Forkhead box protein P3) regulates transcription of GSK3B [HTRIdb; PMID 20554955]
95. MYC (Myc proto-oncogene protein) induces transcription of GSK3B [DoRothEA-A, HTRI, HTRIdb, RegNetwork, TRED, DoRothEA confidence A; PMID 12695333]
96. NFKB1 (Nuclear factor NF-kappa-B p105 subunit) induces transcription of GSK3B [TRRUST, DoRothEA confidence D; PMID 11579131]
97. POU4F2 (POU domain, class 4, transcription factor 2) represses transcription of GSK3B [GOA; PMID 26670484]
98. PPARA (Peroxisome proliferator-activated receptor alpha) induces transcription of GSK3B [ExTRI, NTNU.Curated; PMID 15716483]
99. TFCP2 (Alpha-globin transcription factor CP2) induces transcription of GSK3B [TRRUST, DoRothEA confidence D; PMID 16973241]
100. Transcription factors without a cited paper, each regulates transcription of GSK3B: CEBPA [PAZAR, RegNetwork, TRED, DoRothEA confidence A]; FOS [KEGG, PAZAR, DoRothEA confidence D]
101. hsa-miR-26a-5p targets the mRNA of GSK3B [miRTarBase; PMID 20525681, 22484120, 26313916, 26469406, 26854694, 26893786, 28237093, 32290095]
102. hsa-miR-27a targets the mRNA of GSK3B [miRTarBase; PMID 28122350, 32801869, 33172926]
103. hsa-miR-1246 targets the mRNA of GSK3B [miRTarBase; PMID 27639189, 33172926]
104. hsa-miR-199a-5p targets the mRNA of GSK3B [miRTarBase; PMID 23764775, 36788811]
105. hsa-miR-99b-3p targets the mRNA of GSK3B [miRTarBase; PMID 26315788, 32814818]
106. hsa-miR-132 targets the mRNA of GSK3B [miRTarBase; PMID 34162557]
107. hsa-miR-144* targets the mRNA of GSK3B [ncRDeathDB; PMID 25060662]
108. hsa-miR-144-3p targets the mRNA of GSK3B [ncRDeathDB; PMID 25060662]
109. hsa-miR-155* targets the mRNA of GSK3B [ncRDeathDB; PMID 24343269]
110. hsa-miR-155-5p targets the mRNA of GSK3B [ncRDeathDB; PMID 24343269]
111. hsa-miR-182-5p targets the mRNA of GSK3B [miRTarBase; PMID 24335145]
112. hsa-miR-183 targets the mRNA of GSK3B [miRTarBase; PMID 24335145]
113. hsa-miR-203a-3p targets the mRNA of GSK3B [ncRDeathDB; PMID 25123268]
114. hsa-miR-29b targets the mRNA of GSK3B [miRTarBase; PMID 21501592]
115. hsa-miR-31 targets the mRNA of GSK3B [ncRDeathDB; PMID 24343269]
116. hsa-miR-31* targets the mRNA of GSK3B [ncRDeathDB; PMID 24343269]
117. hsa-miR-346 targets the mRNA of GSK3B [miRTarBase; PMID 24023731]
118. hsa-miR-675 targets the mRNA of GSK3B [miRTarBase; PMID 32481626]
119. hsa-miR-769-5p targets the mRNA of GSK3B [miRTarBase; PMID 27470346]
120. hsa-miR-9 targets the mRNA of GSK3B [miRTarBase; PMID 26891291]
121. hsa-miR-92b-3p targets the mRNA of GSK3B [miRTarBase; PMID 33172926]
122. hsa-miR-96 targets the mRNA of GSK3B [miRTarBase; PMID 24335145]
123. 10029385 inhibits GSK3B [SIGNOR; PMID 31562256]
124. Small molecules without a cited paper, each acts on GSK3B: 126941 [CancerDrugsDB]
125. Dephosphorylation at Ser9 by EPM2A [SIGNOR; PMID 16959610]; EPM2A [SIGNOR; PMID 16959610]; PPP2R2B [SIGNOR; PMID 20080667]; PPP2R1A [SIGNOR; PMID 20080667]; PPP2CA [SIGNOR; PMID 20080667]; PPP3CA [DEPOD; PMID 19659461]; PPP3CB [DEPOD; PMID 19659461]; PPP3CC [DEPOD; PMID 19659461]
126. Phosphorylation at Ser9 by AKT1 [HPRD, KEA, NCI-PID, PhosphoSite, REACH, RLIMS-P, Reactome, SIGNOR, Sparser, dbPTM, phosphoELM; PMID 12054501, 18669648, 18691976, 11035810, 12147701, 16039586, 16543730, 8524413, 10729337, 12900420, 15026145, 15207235, 20510932, 20858269, 21559429, 22249463, 22710759, 23552696, 24950409, 25210120, 28614631, 28924223, 30013652, 32426333, 9373175, 9582355, 17192257, 19369195, 8250835]; ILK [BEL-Large-Corpus, NCI-PID, REACH, RLIMS-P, SIGNOR, Sparser; PMID 12629168, 12960424, 14990992, 15207235, 16799642, 17107957, 17182785, 17485554, 17490631, 20163538, 20827300, 21035499, 26547035, 27683053, 33916175, 9736715]; RPS6KA1 [HPRD, KEA, PhosphoSite, REACH, SIGNOR, Sparser, phosphoELM; PMID 11035810, 12054501, 12147701, 16039586, 16543730, 8524413, 11584304, 19346560, 22615844, 24931005, 29706866, 7980435]; PRKACA [HPRD, KEA, PhosphoSite, SIGNOR, phosphoELM; PMID 12054501, 18669648, 18691976, 11035810, 12147701, 15845746, 16039586, 16522636, 16543730, 8524413, 19836308]; SGK3 [HPRD, KEA, PhosphoSite, REACH, RLIMS-P, SIGNOR, Sparser, phosphoELM; PMID 12054501, 18669648, 18691976, 11035810, 12147701, 16039586, 16543730, 8524413, 27602769]; RPS6KA3 [HPRD, KEA, PhosphoSite, REACH, RLIMS-P, Sparser, phosphoELM; PMID 11035810, 12054501, 12147701, 16039586, 16543730, 8524413, 24055036, 26253302, 26473154]; RPS6KA2 [HPRD, KEA, PhosphoSite, phosphoELM; PMID 11035810, 12054501, 12147701, 16039586, 16543730, 8524413]; AURKA [HPRD, PhosphoSite, REACH, RLIMS-P, SIGNOR, Sparser, phosphoELM; PMID 19060929, 21885865, 25115395, 26782714, 28764929]; PRKCA [HPRD, PhosphoSite, SIGNOR, Sparser, phosphoELM; PMID 19836308, 28523947]; CAMK4 [SIGNOR, Sparser; PMID 25070845, 32531122]; PRKCZ [PhosphoSite, RLIMS-P, SIGNOR; PMID 14657655, 18353303]; AKT2 [NCI-PID, Reactome, SIGNOR; PMID 23552696, 9712142]; SGK1 [PhosphoSite, Sparser; PMID 30926881, 33052244]; RPS6KB1 [HPRD, PhosphoSite, REACH, Sparser, phosphoELM; PMID 25313141, 28926938]; MAPK3 [SIGNOR; PMID 28646232]; MAPK1 [SIGNOR; PMID 28646232]; MAP4K5 [HPRD, PhosphoSite, SIGNOR, phosphoELM; PMID 16914735]; PIK3CB [REACH, SIGNOR, Sparser; PMID 23504389]; EPM2A [SIGNOR; PMID 16959610]; EPM2A [SIGNOR; PMID 16959610]; PRKCH [HPRD, PhosphoSite, SIGNOR, phosphoELM; PMID 19836308]; PRKCH [HPRD, PhosphoSite, SIGNOR, phosphoELM; PMID 19836308]; PPP2R2B [SIGNOR; PMID 20080667]; AKT3 [Reactome, SIGNOR; PMID 23552696]; RPS6KA6 [HPRD, PhosphoSite, SIGNOR, phosphoELM; PMID 32396532]; PRKCB [HPRD, PhosphoSite, Sparser, phosphoELM; PMID 24810255]; RPS6KB2 [PhosphoSite, REACH; PMID 33869186]; PRKCD [HPRD, PhosphoSite, phosphoELM]; PRKCG [HPRD, PhosphoSite, phosphoELM]; PRKX [HPRD, PhosphoSite, phosphoELM]; PRKY [HPRD, PhosphoSite, phosphoELM]; RPS6KA5 [HPRD, PhosphoSite, phosphoELM]; RPS6KA4 [HPRD, PhosphoSite, phosphoELM]; RSKR [HPRD, PhosphoSite, phosphoELM]
127. Phosphorylation at Ser21 by SGK3 [HPRD, KEA, PhosphoSite, phosphoELM; PMID 12054501, 18691976]; SGK1 [HPRD, KEA, PhosphoSite, phosphoELM; PMID 12054501]; SGK2 [HPRD, KEA, PhosphoSite, phosphoELM; PMID 12054501]
128. Phosphorylation at Thr43 by MAPK3 [KEA, PhosphoNetworks, PhosphoSite, SIGNOR, phosphoELM; PMID 16039586]; MAPK1 [KEA, PhosphoNetworks, PhosphoSite, SIGNOR, phosphoELM; PMID 16039586]; MAPK14 [PhosphoSite]
129. Phosphorylation at Tyr56 by MET [PhosphoSite, SIGNOR, Sparser; PMID 30711629]
130. Phosphorylation at Ser147 by PRKCZ [PhosphoSite]
131. Phosphorylation at Tyr216 by GSK3B [HPRD, PhosphoSite, RLIMS-P, SIGNOR, Sparser, phosphoELM; PMID 14570592, 17188038, 20331603, 21105670, 21980429, 22355693, 24038789, 24073234, 26648536]; MAP2K1 [HPRD, KEA, PhosphoNetworks, PhosphoSite, SIGNOR, phosphoELM; PMID 15020233, 16964243, 17081983, 17192257, 8382613]; SRC [PhosphoSite, REACH; PMID 32046944, 33388549]; SGK1 [PhosphoSite]
132. Phosphorylation at Ser389 by MAPK14 [PhosphoSite, SIGNOR; PMID 17726008, 18451303]
133. Phosphorylation at Thr390 by MAPK14 [PhosphoSite]
134. Binding partners, no direction known: BEX1 [BioGRID, HINT; PMID 16498402]; IGF1 [KEGG]; IGFALS [KEGG]; IGFBP3 [KEGG]; JUNB [KEGG]; KITLG [KEGG]; PIN1 [InnateDB, Wang; PMID 22184106]; SOCS1 [KEGG]

Intercellular roles and location: intracellular, plasma membrane, receptor
SIGNOR pathways: Acute Myeloid Leukemia; Adipogenesis; Alzheimer; Cell cycle: G1/S phase transition; Cell cycle: G2/M phase transition; Insulin Signaling; MTOR Signaling; PI3K/AKT Signaling; Sonic Hedgehog; YAP/TAZ regulation
NetPath pathways: Androgen receptor (AR); B cell receptor (BCR); Brain-derived neurotrophic factor (BDNF); Corticotropin-releasing hormone (CRH); Epidermal growth factor receptor (EGFR); Fibroblast growth factor-1 (FGF1); Gastrin; Ghrelin; Interleukin-1 (IL-1); Interleukin-3 (IL-3); Interleukin-5 (IL-5); Interleukin-6 (IL-6); Interleukin-7 (IL-7); Kit Receptor; Leptin; Notch; Oncostatin-M (OSM); Prolactin; T Cell Receptor (TCR); TNF-related weak inducer of apoptosis (TWEAK); Transforming growth factor beta (TGF-beta) receptor; Tumor necrosis factor (TNF) alpha; Wnt
SignaLink pathways: Hedgehog; Innate immune pathways; Receptor tyrosine kinase; T-cell receptor; TGF; WNT